Organism: Saccharomyces cerevisiae
Source: UbiBrowser, known E3 ligase substrates

Substrates (1):
- HRT3 (SCF ubiquitin ligase complex subunit HRT3): PMID 22199232

E3 family: F-box
E3 ubiquitin ligase: HRT3 (SCF ubiquitin ligase complex subunit HRT3)
